A drug

[Properties]
* Formula: C12H17NO2
* Exact mass: 207.1259
* Mol weight: 207.27

[Efficacy]
* Antifungal (local)

This drug is Pentalamide (INN).
KEGG drug D08332
Also called: Hestar (TN)

[Comment]
* Dermatological, local fungicide

[Cross-references]
* CAS: 5579-06-6
* PubChem: 96025019
* LigandBox: D08332
* J-GLOBAL: J149.173C
